Organism: Homo sapiens
EC: 3.6.4.12, 3.6.4.13
Specific function: Plays a role in degradation and deadenylation of mRNAs containing in their 3'-UTR the consensus ARE sequence element. May function in sex development and spermatogenesis.

## Pathways
RNA degradation (map03018)

## Associated metabolites
Adenosine triphosphate; Water; ADP; Phosphate

## Gene Ontology
Biological process: response to virus; response to exogenous dsRNA
Cellular component: nucleus; cytoplasm
Molecular function: ATP-dependent helicase activity; double-stranded RNA binding; ATP binding

Protein: Probable ATP-dependent RNA helicase DHX36 (gene DHX36, UniProt Q9H2U1, HMDBP11701, locus 3q25.2); also called DEAH box protein 36, MLE-like protein 1, RNA helicase associated with AU-rich element ARE